Transferred to 1.8.1.7
EC 1.6.4.2
Class: Oxidoreductases > Acting on NADH or NADPH > With a disulfide as acceptor (deleted sub-subclass)

[Comment]
Transferred entry: glutathione reductase (NADPH). Now EC 1.8.1.7, glutathione-disulfide reductase

[History]
EC 1.6.4.2 created 1961, modified 1989, deleted 2002
